Pathway: phospholipid metabolism
Organism: Legionella pneumophila (strain Paris)

Class: Lipid metabolism

Member: Phosphate acyltransferase, gene plsX (lpp1347), UniProt Q5X5H3, EC 2.3.1.274
  a fatty acyl-[ACP] + phosphate = an acyl phosphate + holo-[ACP] [RHEA:42292]
  Location: Cytoplasm
  Evidence for the pathway: by sequence model
Member: Glycerol-3-phosphate acyltransferase, gene plsY (lpp2305), UniProt Q5X2T2, EC 2.3.1.275
  an acyl phosphate + sn-glycerol 3-phosphate = a 1-acyl-sn-glycero-3-phosphate + phosphate [RHEA:34075]
  Location: Cell inner membrane; Multi-pass membrane protein
  Evidence for the pathway: by sequence model
